Causal activity model. Organism: Danio rerio.

1. oxidoreductase activity, acting on a sulfur group of donors, disulfide as acceptor, enabled by ifi30a [direct assay: PMID 22982335]

Gene products: ifi30a

Model: enabled by ifi30 Drer